One subsystem of iCBG21FR (BioModels MODEL2102050001), a genome-scale metabolic model of Corynebacterium glutamicum ATCC 13032: 22 reactions and 29 genes.

1. 3-oxoadipyl-CoA thiolase, EC 2.3.1.174, 2.3.1.16
   3-Oxoadipyl-CoA + CoA => Succinyl-CoA + Acetyl-CoA  (cytosol)
   Genes: lcl_NC_006958_1_prot_WP_003859251_1_2275

2. Acetyl-CoA C-acetyltransferase, EC 2.3.1.9
   2 Acetyl-CoA <=> CoA + Acetoacetyl-CoA  (cytosol)
   Genes: lcl_NC_006958_1_prot_WP_003859251_1_2275

3. Acetyl-CoA C-acyltransferase (butanoyl-CoA) (r), EC 2.3.1.16, 2.3.1.9
   Butanoyl-CoA + Acetyl-CoA <=> CoA + 3-Oxohexanoyl-CoA  (cytosol)
   Genes: lcl_NC_006958_1_prot_WP_003859251_1_2275

4. Acetyl-CoA carboxylase, EC 6.4.1.2
   ATP + Bicarbonate + Acetyl-CoA => Phosphate + Malonyl-CoA + H+ + ADP  (cytosol)
   Genes: lcl_NC_006958_1_prot_WP_003863615_1_684 or (lcl_NC_006958_1_prot_WP_003863615_1_684 and lcl_NC_006958_1_prot_WP_011013915_1_808)

5. Citrate synthase, EC 2.3.3.16, 2.3.3.1, 2.3.3.3
   Acetyl-CoA + H2O + Oxaloacetate => H+ + Citrate + CoA  (cytosol)
   Genes: lcl_NC_006958_1_prot_WP_011013823_1_673 or lcl_NC_006958_1_prot_WP_011013914_1_806

6. Malate synthase, EC 2.3.3.9
   Acetyl-CoA + Glyoxylate + H2O => H+ + L-Malate + CoA  (cytosol)
   Genes: lcl_NC_006958_1_prot_WP_011015044_1_2212

7. Malate dehydrogenase, EC 1.1.1.299, 1.1.1.37
   L-Malate + NAD+ <=> NADH + Oxaloacetate + H+  (cytosol)
   Genes: lcl_NC_006958_1_prot_WP_011013798_1_638 or lcl_NC_006958_1_prot_WP_011015079_1_2263

8. Methylmalonyl-CoA mutase, EC 5.4.99.2
   Succinyl-CoA => (R)-Methylmalonyl-CoA  (cytosol)
   Genes: lcl_NC_006958_1_prot_WP_011014427_1_1488 and lcl_NC_006958_1_prot_WP_011014428_1_1489

9. Methylmalonyl-CoA epimerase, EC 5.1.99.1
   (R)-Methylmalonyl-CoA <=> (S)-Methylmalonyl-CoA  (cytosol)
   Genes: lcl_NC_006958_1_prot_WP_011014207_1_1181

10. 2-aceto-2-hydroxybutanoate synthase, EC 2.2.1.6
   Pyruvate + H+ + 2-Oxobutanoate => (S)-2-Aceto-2-hydroxybutanoate + CO2  (cytosol)
   Genes: lcl_NC_006958_1_prot_WP_011013388_1_98

11. Acetolactate synthase, EC 2.2.1.6
   2 Pyruvate + H+ => CO2 + (S)-2-Acetolactate  (cytosol)
   Genes: lcl_NC_006958_1_prot_WP_006286979_1_1235 or lcl_NC_006958_1_prot_WP_011013388_1_98 or (lcl_NC_006958_1_prot_WP_006286979_1_1235 and lcl_NC_006958_1_prot_WP_011014246_1_1234)

12. Formyltetrahydrofolate deformylase, EC 3.5.1.10
   H2O + 10-Formyltetrahydrofolate => H+ + 5,6,7,8-Tetrahydrofolate + Formate  (cytosol)
   Genes: lcl_NC_006958_1_prot_WP_011013616_1_373

13. Glycine hydroxymethyltransferase, reversible, EC 2.1.2.1
   5,6,7,8-Tetrahydrofolate + L-Serine <=> 5,10-Methylenetetrahydrofolate + Glycine + H2O  (cytosol)
   Genes: lcl_NC_006958_1_prot_WP_003856790_1_966

14. Glutamine synthetase, EC 6.3.1.2
   L-Glutamate + ATP + Ammonium => H+ + ADP + L-Glutamine + Phosphate  (cytosol)
   Genes: lcl_NC_006958_1_prot_WP_003856962_1_2117 and lcl_NC_006958_1_prot_WP_011014960_1_2105

15. Glycerate kinase, EC 2.7.1.31
   ATP + (R)-Glycerate => H+ + ADP + 3-Phospho-D-glycerate  (cytosol)
   Genes: lcl_NC_006958_1_prot_WP_011014866_1_1973 or lcl_NC_006958_1_prot_WP_080558832_1_1792

16. Glycerate kinase, EC 2.7.1.165, 2.7.1.31
   ATP + (R)-Glycerate => H+ + ADP + D-Glycerate 2-phosphate  (cytosol)
   Genes: lcl_NC_006958_1_prot_WP_011014866_1_1973

17. Isocitrate lyase, EC 4.1.3.1
   Isocitrate => Glyoxylate + Succinate  (cytosol)
   Genes: lcl_NC_006958_1_prot_WP_003859378_1_2213

18. Pyruvate dehydrogenase, EC 1.2.1.51, 1.8.1.4, 1.2.4.1, 1.2.1.-, 2.3.1.12
   Pyruvate + NAD+ + CoA => NADH + Acetyl-CoA + CO2  (cytosol)
   Genes: lcl_NC_006958_1_prot_WP_042383473_1_2879 or (lcl_NC_006958_1_prot_WP_011014958_1_2098 and lcl_NC_006958_1_prot_WP_011014985_1_2132) or (lcl_NC_006958_1_prot_WP_011013602_1_357 and lcl_NC_006958_1_prot_WP_011014958_1_2098 and lcl_NC_006958_1_prot_WP_011014985_1_2132)

19. Pyruvate dehydrogenase (dihydrolipoamide dehydrogenase) reversible, EC 1.8.1.4, 1.8.1.-
   NAD+ + Dihydrolipoamide => NADH + Lipoamide + H+  (cytosol)
   Genes: lcl_NC_006958_1_prot_WP_011013602_1_357 or lcl_NC_006958_1_prot_WP_011013815_1_665

20. Pyruvate dehydrogenase (lipoamide), EC 1.2.4.1
   Pyruvate + Lipoamide + H+ => CO2 + S-Acetyldihydrolipoamide  (cytosol)
   Genes: lcl_NC_006958_1_prot_WP_011013602_1_357

21. Phosphoglycolate phosphatase, EC 3.1.3.18
   2-Phosphoglycolate + H2O => Phosphate + Glycolate  (cytosol)
   Genes: lcl_NC_006958_1_prot_WP_003856980_1_2126 or lcl_NC_006958_1_prot_WP_011014410_1_1465

22. Propionyl-CoA carboxylase, EC 6.4.1.3
   Propanoyl-CoA + ATP + Bicarbonate => H+ + ADP + (S)-Methylmalonyl-CoA + Phosphate  (cytosol)
   Genes: lcl_NC_006958_1_prot_WP_011013826_1_677

Subsystem: G cgb00630